# Candidapepsin-4 (gene SAP4, UniProt Q5A8N2, HMDBP14606); also called ACP 4, Aspartate protease 4, Secreted aspartic protease 4

Organism: Candida albicans SC5314
EC: 3.4.23.24
Specific function: Secreted aspartic peptidases (SAPs) are a group of ten acidic hydrolases considered as key virulence factors. These enzymes supply the fungus with nutrient amino acids as well as are able to degrade the selected host's proteins involved in the immune defense. Activates host systemic immunity. During infection, plays an important role in penetration into deeper tissues and interaction with host defense. Moreover, acts toward human hemoglobin though limited proteolysis to generate a variety of antimicrobial hemocidins, enabling to compete with the other microorganisms of the same physiological niche using the microbicidal peptides generated from the host protein.
Domains: Asp (PF00026)

## Associated metabolites
TRYPSINOGEN

## Gene Ontology
Biological process: proteolysis; evasion of host immune response; pathogenesis; activation of immune response; fungal-type cell wall organization
Cellular component: fungal-type cell wall; extracellular region
Molecular function: aspartic-type endopeptidase activity

## References
PMID 15123810, PMID 17419877, PMID 24025428, PMID 11478679, PMID 12203839, PMID 21646240, PMID 23484407, PMID 23927842, PMID 15731084, PMID 12065511, PMID 21540243, PMID 22433888